Relations of Homo sapiens prostaglandin F2alpha(1-) in Recon X, through Pathway Commons
Pathway Commons derived these pairs by rule from the database's reactions. Any PMIDs belong to those reactions, and may not test the pair.

prostaglandin F2alpha(1-) is produced from prostaglandin E2(1-) [PMID 8740524, 9740676]; prostaglandin H2(1-) [PMID 7948008, 12543809].
prostaglandin F2alpha(1-) is used to produce prostaglandin H2(1-) [PMID 7948008, 12543809].